Kinase or kinase group: AMPK group
Species: Sclerotinia sclerotiorum
Database: Phospho.ELM

Substrates and sites (1):
- O14401: S266 LQAYAMTRAYSHEEDDHYAHR; PMID 10853770
